Pathway: fructoselysine degradation
Organism: Escherichia coli (strain K12)

Class: Carbohydrate metabolism

Member: Probable fructoselysine/psicoselysine transporter FrlA, gene frlA (b3370), UniProt P45539
  N(6)-(D-fructosyl)-L-lysine(out) => N(6)-(D-fructosyl)-L-lysine(in) [RHEA:28454] PMID:12147680, PMID:14641112
  N(6)-(D-psicosyl)-L-lysine(out) => N(6)-(D-psicosyl)-L-lysine(in) [RHEA:28450] PMID:14641112
  Location: Cell inner membrane; Multi-pass membrane protein
  Evidence for the pathway: experimental (PMID:14641112, PMID:12147680)
Regulator: Probable fructoselysine utilization operon transcriptional repressor, gene frlR (b3375), UniProt P45544
  Function: May regulate the transcription of the frlABCDR operon, involved in the utilization of fructoselysine and psicoselysine.
  Evidence for the pathway: curator inference (PMID:12147680)

Sub-pathway: D-glucose 6-phosphate and lysine from fructoselysine
Step 1 of 2: Fructoselysine 6-kinase, gene frlD (b3374), UniProt P45543, EC 2.7.1.218
  N(6)-(D-fructosyl)-L-lysine + ATP = N(6)-(6-phospho-D-fructosyl)-L-lysine + ADP + H(+) [RHEA:28378] PMID:12147680
  Evidence for the pathway: curator inference (PMID:12147680, PMID:14641112)
Step 2 of 2: Fructoselysine 6-phosphate deglycase, gene frlB (b3371), UniProt P0AC00, EC 3.5.-.-
  N(6)-(6-phospho-D-fructosyl)-L-lysine + H2O = D-glucose 6-phosphate + L-lysine [RHEA:28382] PMID:12147680
  Regulation: Strongly inhibited by ZnCl(2).
  Evidence for the pathway: experimental (PMID:14641112, PMID:12147680)
